L-threonine degradation via oxydo-reductase pathway in Coxiella burnetii (strain Dugway 5J108-111)

Class: Amino-acid degradation

Sub-pathway: glycine from L-threonine
Step 1 of 2: L-threonine 3-dehydrogenase, gene tdh (CBUD_1995), UniProt A9KET6, EC 1.1.1.103
  L-threonine + NAD(+) = (2S)-2-amino-3-oxobutanoate + NADH + H(+) [RHEA:13161]
  Cofactors: Zn(2+)
  Location: Cytoplasm
  Evidence for the pathway: by sequence model
